IGHA1 (Homo sapiens): relations recorded in Comparative Toxicogenomics Database
This database curates links between chemicals and genes. Its gene-to-gene pairs are inferred by rule, often only because both genes are linked to the same chemical, so the cited papers may not show a direct effect.

IGHA1 has its state changed by ABCB1 [PMID 23896426, 25728017]; ABCC1 [PMID 12018890, 23052202, 26598702]; ABCG2 [PMID 23896426, 37660740]; ALAD [PMID 16341691, 19515364, 20510440, 23896426, 30025905, 30081045]; ALDH2 [PMID 23896426, 28212632]; AQP9 [PMID 15336539, 16968895, 19100828, 23563754, 25953102, 26598702]; BACH1 [PMID 23896426, 36096218]; CA1 [PMID 23720494, 23896426]; CSF3 [PMID 22940758, 26598702]; EGF [PMID 1502195, 23896426]; ESR1 [PMID 23896426, 31689473]; GCLC [PMID 23896426]; GCLM [PMID 23896426, 25728017]; GSTT1 [PMID 23896426, 25728017]; HECTD4 [PMID 23896426, 28212632]; HSPA1B [PMID 16513158, 23896426]; IFNA1 [PMID 16005709, 23896426]; IFNA13 [PMID 16005709, 23896426]; IFNG [PMID 19306086, 23896426]; IL1A [PMID 1502195, 9278552, 23896426]; IL1B [PMID 1502195, 23896426]; IL6 [PMID 16513158, 20471814, 21333594, 23896426]; LEP [PMID 10965932, 23896426]; MCOLN1 [PMID 20864526, 23896426]; MIR182 [PMID 22045813, 23896426].
IGHA1 has its state changed by MIR183 [PMID 22045813, 23896426]; MIR96 [PMID 22045813, 23896426]; MT1A [PMID 22995156, 23896426]; MT2A [PMID 20303360, 21328412, 22005883, 23896426]; MYL2 [PMID 23896426, 28212632]; NBDY [PMID 23720494, 23896426]; NGB [PMID 19154338, 23896426]; PPCDC [PMID 23720494, 23896426]; PSEN1 [PMID 21239495, 23896426]; SLC11A2 [PMID 12388109, 19306086, 22562489, 23896426, 25483413, 28904291]; SLC2A1 [PMID 17064664, 26598702]; SLC30A1 [PMID 18615482, 23896426]; SLC30A2 [PMID 17065149, 17126599, 17349999, 19494234, 19496757, 23896426]; SLC30A3 [PMID 17349999, 23896426]; SLC30A5 [PMID 17234632, 23896426]; SLC30A8 [PMID 16984975, 23896426]; SLC39A1 [PMID 11301334, 12888280, 14525987, 15322118, 17126599, 23896426 and 1 more]; SLC39A14 [PMID 23896426, 28904291]; SLC39A4 [PMID 12801924, 14709598, 15322118, 17126599, 17202136, 23896426]; SLC39A6 [PMID 12839489, 17126599, 18272141, 23896426]; SLC39A8 [PMID 18390834, 22345571, 23896426, 26102734, 34822840]; SLC47A1 [PMID 23896426, 27871888]; SLC47A2 [PMID 23896426, 27871888]; SLC4A7 [PMID 17687451, 23896426]; SLC8A1 [PMID 10329968, 23896426].
IGHA1 has its state changed by STIM1 [PMID 23896426, 24953315]; TNF [PMID 7532385, 16513158, 19306086, 22345571, 23896426]; TRPC1 [PMID 23896426, 24953315]; TRPM7 [PMID 23896426, 30770447, 32080757]; TRPV5 [PMID 23896426, 23968883]; TRPV6 [PMID 21146870, 23896426, 23968883]; VDR [PMID 19515364, 20692022, 23433214, 23896426].
IGHA1 is affected by 2,4,6-tribromophenol [PMID 31675489]; 2,4-dibromophenyl 2,4,6-tribromophenyl ether [PMID 31675489]; 3,3',5,5'-tetrabromobisphenol A [PMID 31675489]; Arsenic Trioxide [PMID 26598702]; CGP 52608 [PMID 28238834]; Copper [PMID 20971185]; Delta(9)-tetrahydrocannabinol [PMID 32103029]; Zinc deficiency; bisphenol A [PMID 31675489]; cadmium atom [PMID 24376830]; decabromodiphenyl ether [PMID 31675489]; lead(0); nickel atom [PMID 23195993].
IGHA1 is in a complex with RORA.